MNXR161108: Phospholipid: diacylglycerol acyltransferase (20:5(5Z,8Z,11Z,14Z,17Z)/20:5(5Z,8Z,11Z,14Z,17Z)/22:6(4Z,7Z,10Z,13Z,16Z,19Z))

Reaction: 1,2-Diacyl-sn-glycerol(20:5(5Z,8Z,11Z,14Z,17Z)/20:5(5Z,8Z,11Z,14Z,17Z)) (MNXM1091561) + Phosphatidylethanolamine(16:0/22:6(4Z,7Z,10Z,13Z,16Z,19Z)) (MNXM1093854) = Triacylglycerol (20:5(5Z,8Z,11Z,14Z,17Z)/20:5(5Z,8Z,11Z,14Z,17Z)/22:6(4Z,7Z,10Z,13Z,16Z,19Z)) (MNXM1094233) + 1-hexadecanoyl-sn-glycero-3-phosphoethanolamine (MNXM32511)
Not balanced or not checked.
Compounds:
- 1,2-Diacyl-sn-glycerol(20:5(5Z,8Z,11Z,14Z,17Z)/20:5(5Z,8Z,11Z,14Z,17Z)) (MNXM1091561; biggM:12dgr205n3)
- Phosphatidylethanolamine(16:0/22:6(4Z,7Z,10Z,13Z,16Z,19Z)) (MNXM1093854; biggM:pe160226n3)
- Triacylglycerol (20:5(5Z,8Z,11Z,14Z,17Z)/20:5(5Z,8Z,11Z,14Z,17Z)/22:6(4Z,7Z,10Z,13Z,16Z,19Z)) (MNXM1094233; biggM:tag205n3205n3226n3)
- 1-hexadecanoyl-sn-glycero-3-phosphoethanolamine (MNXM32511; chebi:73004), C21H44NO7P, charge 0, SMILES CCCCCCCCCCCCCCCC(=O)OC[C@@H](O)COP(=O)([O-])OCC[NH3+]

The same reaction in each source database:
- BiGG PLDAGAT_EPA_EPA_DHA_PE_10_c (Phospholipid: diacylglycerol acyltransferase (20:5(5Z,8Z,11Z,14Z,17Z)/20:5(5Z,8Z,11Z,14Z,17Z)/22:6(4Z,7Z,10Z,13Z,16Z,19Z))): 1-Acyl-sn-glycero-3-phosphoethanolamine (n-C16:0) + Triacylglycerol (20:5(5Z,8Z,11Z,14Z,17Z)/20:5(5Z,8Z,11Z,14Z,17Z)/22:6(4Z,7Z,10Z,13Z,16Z,19Z)) = 1,2-Diacyl-sn-glycerol(20:5(5Z,8Z,11Z,14Z,17Z)/20:5(5Z,8Z,11Z,14Z,17Z)) + Phosphatidylethanolamine(16:0/22:6(4Z,7Z,10Z,13Z,16Z,19Z))
